coenzyme A biosynthesis III (archaea)

Organisms with evidence: Escherichia coli str. K-12 substr. MG1655, Saccharomyces cerevisiae, Homo sapiens, Arabidopsis thaliana
Source: MetaCyc
The source copy stores no step order; order and directions below are inferred from shared metabolites.

Identifier: PWY-8342
Synonyms: CoA biosynthesis
Pathway class: Coenzyme A Biosynthesis
Expected taxonomic range: Archaea
Key reactions: phosphopantothenoylcysteine synthetase; GTP-dependent dephospho-CoA kinase

Reaction steps:
1. (R)-4'-phosphopantothenate + L-cysteine + CTP => (R)-4'-phosphopantothenoyl-L-cysteine + diphosphate + CMP + H+ (EC 6.3.2.5; P-PANTOCYSLIG-RXN)
   enzyme: phosphopantothenoylcysteine synthetase [Escherichia coli], encoded by dfp (b3639); cofactors: Mg2+; inhibited by (R)-4'-phosphopantothenate; located in cytosol
2. H+ + (R)-4'-phosphopantothenoyl-L-cysteine => 4'-phosphopantetheine + CO2 (EC 4.1.1.36; P-PANTOCYSDECARB-RXN)
   enzyme: phosphopantothenoylcysteine decarboxylase, gene not recorded
   enzyme: phosphopantothenoylcysteine decarboxylase [Saccharomyces cerevisiae], encoded by CAB3 (YKL088W) + VHS3 (YOR054C) + SIS2 (YKR072C)
   enzyme: phosphopantothenoylcysteine decarboxylase [Homo sapiens], encoded by PPCDC (MDS018)
   enzyme: 4'-phosphopantothenoylcysteine decarboxylase [Escherichia coli], encoded by dfp (b3639); cofactors: FMN; located in cytosol
   enzyme: phosphopantothenoylcysteine decarboxylase [Arabidopsis thaliana], encoded by AtCoaC
3. H+ + 4'-phosphopantetheine + ATP => 3'-dephospho-CoA + diphosphate (EC 2.7.7.3; PANTEPADENYLYLTRAN-RXN)
   enzyme: pantetheine-phosphate adenylyltransferase [Escherichia coli], encoded by coaD (b3634); cofactors: Mg2+; inhibited by coenzyme A (competitive); located in cytosol
   enzyme: 4'-phosphopantetheine adenylyltransferase, gene not recorded
   enzyme: 4'-phosphopantotheine adenylyltransferase [Homo sapiens], encoded by COASY (PSEC0106)
   enzyme: pantetheine-phosphate adenylyltransferase [Saccharomyces cerevisiae], encoded by CAB4 (YGR277C)
   enzyme: 4'-phosphopantotheine adenylyltransferase [Arabidopsis thaliana], encoded by AtCoaD
4. 3'-dephospho-CoA + GTP => coenzyme A + GDP + H+ (EC 2.7.1.237; RXN-22912)
   enzyme: GTP-dependent dephospho-CoA kinase, gene not recorded

Genes (10): dfp, CAB3, VHS3, SIS2, PPCDC, AtCoaC, coaD, COASY, CAB4, AtCoaD
